Organism: Homo sapiens

Regulation collected from pathway and interaction resources:
1. E2F4 (Transcription factor E2F4) regulates transcription of [this gene product] [HTRIdb; PMID 17531812]

Intercellular roles and location: intracellular, transmembrane, transmembrane predicted

Target: CFAP65
Identifier: Q6ZU64
Protein name: Cilia- and flagella-associated protein 65